Candidate Homo sapiens genes, from OCR of the figure and alias matching: PC, SON, PES1, BOLL

Caption: KEGG pathway enrichment analysis of photosynthesis related genes in S6, S72, and R (control) groups. Down-regulated and up-regulated genes are indicated in green and red, respectively. Both up- and down-regulated genes are shown in yellow. S6 and S72, A. minutum cells exposed to nutrient deficient conditions for 6 and 72 h, respectively.
Paper: Transcriptomic Profile and Sexual Reproduction-Relevant Genes of Alexandrium minutum in Response to Nutritional Deficiency. Fan-Qiang Meng, et al. Front Microbiol. 2019;10:2629. PMC6877688, F3
Pathway figure: KEGG pathway enrichment analysis of photosynthesis related genes in S6, S72, and R (control) groups
